JUP (junction plakoglobin)
Signalling relations curated in SPIKE. Organism: Homo sapiens.

- Upstream: ATM regulates (effect not stated) JUP by phosphorylation. Shelly
- Upstream: GLI1 inhibits (-) JUP by transcription regulation [Shahi 2010, PMID 21059263]
- Interacts with: CSH1 (Y2H) [PMID 17145710]; CTNNA1 (IP) [PMID 16189514]; PSEN1 (Y2H) [PMID 17145710]; LGALS9 (IP) [PMID 17353931]; DSP (Y2H) [PMID 17145710]; ZFYVE9 (IP) [PMID 15231748, 16189514]; APC (Y2H) [PMID 20936779]; CDK5RAP3 (Y2H) [PMID 17145710, 17353931]; SIL1 (IP) [PMID 17353931]; NFKBIE (IP) [PMID 16189514]; BTRC (IP) [PMID 16189514]; TCF7L2 (Y2H) [PMID 17145710]; TCF4 [PMID 16306047]; BIRC2 (IP) [PMID 16189514]; NTAQ1 (Y2H) [PMID 16189514, 17145710]; TBC1D8 (IP) [PMID 16306047]; RIBC2 (IP) [PMID 16189514]; ARHGDIA (IP) [PMID 16169070]; CTNNBIP1 (IP) [PMID 16189514, 17353931]; PHB2 (Y2H) [PMID 17145710, 17353931]